Pathway: L-lysine biosynthesis via DAP pathway
Organism: Mycolicibacterium gilvum (strain PYR-GCK) (Mycobacterium gilvum (strain PYR-GCK))

Class: Amino-acid biosynthesis

Sub-pathway: (S)-tetrahydrodipicolinate from L-aspartate
Step 3 of 4: 4-hydroxy-tetrahydrodipicolinate synthase, gene dapA (Mflv_4000), UniProt A4TCJ3, EC 4.3.3.7
  L-aspartate 4-semialdehyde + pyruvate = (2S,4S)-4-hydroxy-2,3,4,5-tetrahydrodipicolinate + H2O + H(+) [RHEA:34171]
  Location: Cytoplasm
  Evidence for the pathway: by sequence model
Step 4 of 4: 4-hydroxy-tetrahydrodipicolinate reductase, gene dapB (Mflv_4013), UniProt A4TCI6, EC 1.17.1.8
  (S)-2,3,4,5-tetrahydrodipicolinate + NAD(+) + H2O = (2S,4S)-4-hydroxy-2,3,4,5-tetrahydrodipicolinate + NADH + H(+) [RHEA:35323]
  (S)-2,3,4,5-tetrahydrodipicolinate + NADP(+) + H2O = (2S,4S)-4-hydroxy-2,3,4,5-tetrahydrodipicolinate + NADPH + H(+) [RHEA:35331]
  Location: Cytoplasm
  Function: Catalyzes the conversion of 4-hydroxy-tetrahydrodipicolinate (HTPA) to tetrahydrodipicolinate.
  Evidence for the pathway: by sequence model

Sub-pathway: DL-2,6-diaminopimelate from LL-2,6-diaminopimelate
Step 1 of 1: Diaminopimelate epimerase, gene dapF (Mflv_3961), UniProt A4TCN3, EC 5.1.1.7
  (2S,6S)-2,6-diaminopimelate = meso-2,6-diaminopimelate [RHEA:15393]
  Location: Cytoplasm
  Evidence for the pathway: by sequence model
